Identification of protein changes in the blood plasma of lung cancer patients subjected to chemotherapy using a 2D-DIGE approach
Identification of protein changes in the blood plasma of lung cancer patients subjected to chemotherapy using a 2D-DIGE approach. Andrzej Ciereszko, et al. PLoS One. 2019;14(10):e0223840. PMC6797170, F7

Red proteins are upregulated in cancer patients, green proteins are downregulated in cancer patients. White proteins were not identified in our proteomics study, but are incorporated as part of the network.

Candidate Homo sapiens genes, from OCR of the figure and alias matching: F7, SERPINF2, PLG, F5, F9, F3, VWF, F8, TFPI, F10, SERPINE1, THBD, SERPINC1, SERPINA1, A2M, F11, F2
